TBP-2 snd p38 MAPK-NFKB signaling pathway
The Function of Thioredoxin-Binding Protein-2 (TBP-2) in Different Diseases. Jianghua Hu, et al. Oxid Med Cell Longev. 2018;2018:4582130. PMC5954861, F3

TBP-2 induces inflammation and endothelium dysfunction by the p38 MAPK-NF-κB signaling pathway. S100B and HG induce TBP-2 to overexpress. Through the p38 MAPK-NF-κB signaling pathway and modifications of histone H3 lysine K9, overexpressed TBP-2 brings about inflammation and endothelium dysfunction. On the other hand, the activation of the TXNIP-Drp1-Parkin-OPTN (p62/SQSTM1) axis may heighten mitophagy, which will ultimately lead to the reduction of mitochondrial number. In the end, these conditions lead to diabetic retinopathy.

Possible Homo sapiens genes, matched automatically to the figure's text: POR, S100B, TBP, MT-CO2, OPTN
